MNXR132993: reaction in the MetaNetX namespace

Reaction: Ala-Ala-Phe (MNXM166910) + coumarin 120 (MNXM16857) = Ala-Ala-Phe-7-Amino-4-methylcoumarin (MNXM166911) + H2O (WATER)
Not balanced or not checked.
EC numbers: 3.4.14.9 (tripeptidyl-peptidase I); 3.4.21.89 (signal peptidase I)

The same reaction in each source database:
- SABIO-RK 6849: H2O + Ala-Ala-Phe-7-Amino-4-methylcoumarin = NH2Mec + Ala-Ala-Phe
